Pathway figure: Metformin delays aging by reducing oxidative stress
Paper: Metformin: A Potential Candidate for Targeting Aging Mechanisms. Die Hu, et al. Aging Dis. 2021 Apr;12(2):480-493. PMC7990352, F2
Automatic matches of the figure's words to Homo sapiens gene names (unchecked): ADCY2, ADCY3, ADCY5, ADCY6, ADCY8, ADCY9, ADCY10, ADCY4, ADCY1, ADCY7, SIRT3

Caption: Metformin delays aging by reducing oxidative stress. Metformin protects biological macromolecules such as proteins and DNA by reducing excessive ROS production in the mitochondria. Furthermore, metformin can activate the SKN-1 pathway through ROS, which acts as a signaling molecule to delay aging. In addition, metformin activates SIRT3, participates in mitochondrial autophagy and reduces oxidative stress, thereby delaying cell senescence. ROS, reactive oxygen species; SIRT1, sirtuin 1; SIRT3, sirtuin 3.
